RRM1
Type: protein
Organism: Homo sapiens
Identifier: P23921
Protein name: Ribonucleoside-diphosphate reductase large subunit

Curated causal relations that act on it:
1. RRM2B (Ribonucleoside-diphosphate reductase subunit M2 B) up-regulates the activity of RRM1 by binding.
  Evidence (PMID 14583450; Homo sapiens, PC-3 cell): Taken together, we conclude that UV-induced activation of p53R2 transcription and binding of p53R2 to hRRM1 to form RR holoenzyme are impaired in the p53-mutant cell line PC3.
2. CyclinA2/CDK2 (complex: CCNA2, CDK2) up-regulates the activity of RRM1 by phosphorylation at Ser559 (PYETYEGsPVSKGIL).
  Evidence (PMID 32712628; Homo sapiens): Here, we report that RRM1 is phosphorylated at Ser 559 by CDK2/cyclin A during S/G2 phase. And this S559 phosphorylation of RRM1enhances RNR enzymatic activity and is required for maintaining sufficient dNTPs during normal DNA replication.
3. mTORC2 (complex: MTOR, EEF1A1, PRR5, RICTOR, DEPTOR, MLST8) up-regulates the activity of RRM1 by phosphorylation at Ser631 (IYTRRVLsGEFQIVN).
  Evidence (PMID 34126361; Homo sapiens, NCI-H1299 cell): Mechanistically, mTORC2 directly interacted and phosphorylated RNR large subunit RRM1 at Ser 631. Ser631 phosphorylation of RRM1 enhanced its interaction with small subunit RRM2 to maintain sufficient RNR enzymatic activity for efficient DNA replication.
4. E2F1 (Transcription factor E2F1) increases the expression of RRM1 by transcriptional regulation (indirect).
  Evidence (PMID 14618416; Homo sapiens, HEP-3B cell): To assess transactivating activity of E2F1/DP-1, we also analyzed expression of ten putative transcriptional targets of this complex in HCCs. Expression levels of TFDP1 and E2F1 correlated with those of seven transcriptional targets ( TYMS, DHFR, PCNA, RRM1, CCNE1, CDC2, and MYBL2) that play important roles in the G1/S transition, and down-regulation of TFDP1 inhibited growth of Hep3B cells.
5. TFDP1 (Transcription factor Dp-1) increases the expression of RRM1 by transcriptional regulation (indirect).
  Evidence (PMID 14618416; Homo sapiens, HEP-3B cell): To assess transactivating activity of E2F1/DP-1, we also analyzed expression of ten putative transcriptional targets of this complex in HCCs. Expression levels of TFDP1 and E2F1 correlated with those of seven transcriptional targets ( TYMS, DHFR, PCNA, RRM1, CCNE1, CDC2, and MYBL2) that play important roles in the G1/S transition, and down-regulation of TFDP1 inhibited growth of Hep3B cells.
6. (2R,3S,4S,5R)-2-(6-amino-2-fluoro-9-purinyl)-5-(hydroxymethyl)oxolane-3,4-diol (chemical) down-regulates the activity of RRM1 by chemical inhibition.
  Evidence (PMID 7048062; in vitro): In vitro biological activity of 9-beta-D-arabinofuranosyl-2-fluoroadenine and the biochemical actions of its triphosphate on DNA polymerases and ribonucleotide reductase from HeLa cells. 2-F-araATP was a potent inhibitor of ribonucleotide reductase
7. clofarabine (chemical) down-regulates the activity of RRM1 by chemical inhibition.
  Evidence (PMID 1707752; Homo sapiens): Effects of 2-Chloro-9-(2-deoxy-2-fluoro-β-d-arabinofuranosyl)adenine on K562 Cellular Metabolism and the Inhibition of Human Ribonucleotide Reductase and DNA Polymerases by Its 5′-Triphosphate
8. gemcitabine (chemical) down-regulates the activity of RRM1 by chemical inhibition.
  Evidence (PMID 2233693; in vitro): Direct assays of partially purified ribonucleoside diphosphate reductase (EC 1.17.4.1) demonstrated 50% inhibition by 4 microM dFdC 5'-diphosphate; dFdC 5'-triphosphate was much less inhibitory. We conclude that dFdC 5'-diphosphate acts as an inhibitor of ribonucleoside diphosphate reductase.